Operon: yfjV
Species: Escherichia coli K-12 MG1655
Database: RegulonDB 14.5
Location: 2772167-2773182, reverse strand
Promoter sequences: the transcription start is the capital letter

Genes in order:
1. yfjV (b2641): CP4-57 prophage; putative arsenite transporter

Transcription units:
- yfjV, from promoter yfjVp (sigma32). Weak evidence.
